Protocadherin beta-1 (gene PCDHB1, UniProt Q9Y5F3, HMDBP07891, locus 5q31); also called PCDH-beta-1

Organism: Homo sapiens
Location: Cell membrane; Single-pass type I membrane protein
General function: Involved in calcium ion binding
Specific function: Potential calcium-dependent cell-adhesion protein. May be involved in the establishment and maintenance of specific neuronal connections in the brain
Domains: Cadherin (PF00028), Cadherin_2 (PF08266)

Associated metabolites:
Calcium

Gene Ontology:
Component: cell part; membrane; plasma membrane
Function: ion binding; cation binding; metal ion binding; binding; calcium ion binding
Process: cellular process; cell adhesion; cell-cell adhesion; homophilic cell adhesion

References:
PMID 15489334, PMID 10380929